MAP4K2
Organism: Homo sapiens
Protein name: Mitogen-activated protein kinase kinase kinase kinase 2

Ligands in cell-cell communication lists:
- TRAF2 (TNF receptor-associated factor 2): listed by NicheNet v2